a cytidine in RNA + acetyl-CoA + ATP + H2O = an N(4)-acetylcytidine in RNA + ADP + phosphate + CoA + H(+)
Rhea reaction RHEA:82211

Participants:
- a cytidine in RNA: GENERIC:15704; reactive part CMP residue (CHEBI:82748)
- acetyl-CoA [acetyl-CoA(4−)]: CHEBI:57288; formula C23H34N7O17P3S, charge -4; SMILES CC(=O)SCCNC(=O)CCNC(=O)[C@H](O)C(C)(C)COP(=O)([O-])OP(=O)([O-])OC[C@H]1O[C@@H](n2cnc3c(N)ncnc32)[C@H](O)[C@@H]1OP(=O)([O-])[O-]
- ATP [ATP(4−)]: CHEBI:30616; formula C10H12N5O13P3, charge -4; SMILES Nc1ncnc2c1ncn2[C@@H]1O[C@H](COP(=O)([O-])OP(=O)([O-])OP(=O)([O-])[O-])[C@@H](O)[C@H]1O
- H2O [water]: CHEBI:15377; formula H2O, charge 0; SMILES O
- an N(4)-acetylcytidine in RNA: GENERIC:19834; reactive part N(4)-acetylcytidine 5'-phosphate residue (CHEBI:74900)
- ADP [ADP(3−)]: CHEBI:456216; formula C10H12N5O10P2, charge -3; SMILES Nc1ncnc2c1ncn2[C@@H]1O[C@H](COP(=O)([O-])OP(=O)([O-])[O-])[C@@H](O)[C@H]1O
- phosphate [hydrogenphosphate]: CHEBI:43474; formula HO4P, charge -2; SMILES O=P([O-])([O-])O
- CoA [coenzyme A(4−)]: CHEBI:57287; formula C21H32N7O16P3S, charge -4; SMILES CC(C)(COP(=O)([O-])OP(=O)([O-])OC[C@H]1O[C@@H](n2cnc3c(N)ncnc32)[C@H](O)[C@@H]1OP(=O)([O-])[O-])[C@@H](O)C(=O)NCCC(=O)NCCS
- H(+) [hydron]: CHEBI:15378; formula H, charge 1; SMILES [H+]
Reaction SMILES (left to right): *O[C@H]1[C@@H](O)[C@H](N2C=CC(N)=NC2=O)O[C@@H]1COP(*)(=O)[O-].CC(=O)SCCNC(=O)CCNC(=O)[C@H](O)C(C)(C)COP(=O)([O-])OP(=O)([O-])OC[C@H]1O[C@@H](N2C=NC3=C2N=CN=C3N)[C@H](O)[C@@H]1OP(=O)([O-])[O-].NC1=NC=NC2=C1N=CN2[C@@H]1O[C@H](COP(=O)([O-])OP(=O)([O-])OP(=O)([O-])[O-])[C@@H](O)[C@H]1O.[H]O[H]>>*O[C@H]1[C@@H](O)[C@H](N2C=CC(NC(C)=O)=NC2=O)O[C@@H]1COP(*)(=O)[O-].NC1=NC=NC2=C1N=CN2[C@@H]1O[C@H](COP(=O)([O-])OP(=O)([O-])[O-])[C@@H](O)[C@H]1O.O=P([O-])([O-])O.CC(C)(COP(=O)([O-])OP(=O)([O-])OC[C@H]1O[C@@H](N2C=NC3=C2N=CN=C3N)[C@H](O)[C@@H]1OP(=O)([O-])[O-])[C@@H](O)C(=O)NCCC(=O)NCCS.[H+]
Status: approved, chemically balanced.
General form of 3 reaction(s):
- a cytidine in 18S rRNA + acetyl-CoA + ATP + H2O = an N(4)-acetylcytidine in 18S rRNA + ADP + phosphate + CoA + H(+) (RHEA:51424)
- a cytidine in tRNA + acetyl-CoA + ATP + H2O = an N(4)-acetylcytidine in tRNA + ADP + phosphate + CoA + H(+) (RHEA:53876)
- a cytidine in mRNA + acetyl-CoA + ATP + H2O = an N(4)-acetylcytidine in mRNA + ADP + phosphate + CoA + H(+) (RHEA:58480)

Enzymes curated in Swiss-Prot (6 proteins, 5 organisms):
- Pyrococcus abyssi (strain GE5 / Orsay): tmcA, tRNA(Met) cytidine acetyltransferase TmcA (Q9UZ78; by sequence model)
- Pyrococcus furiosus (strain ATCC 43587 / DSM 3638 / JCM 8422 / Vc1): tmcA, tRNA(Met) cytidine acetyltransferase TmcA (Q8U3G4; curator inference; PMID:32555463)
- Saccharolobus solfataricus (strain ATCC 35092 / DSM 1617 / JCM 11322 / P2) (Sulfolobus solfataricus): tmcA2, tRNA(Met) cytidine acetyltransferase TmcA 2 (Q97U12; curator inference; PMID:32555463); tmcA1, tRNA(Met) cytidine acetyltransferase TmcA 1 (Q980C5; curator inference; PMID:32555463)
- Thermococcus kodakarensis (strain ATCC BAA-918 / JCM 12380 / KOD1) (Pyrococcus kodakaraensis (strain KOD1)): tmcA, tRNA(Met) cytidine acetyltransferase TmcA (Q5JHC6; curator inference; PMID:32555463)
- Thermococcus sp. (strain AM4): tmcA, tRNA(Met) cytidine acetyltransferase TmcA (B7R4L8; curator inference; PMID:32555463)

Literature: PMID:32555463
